Pathway figure: Cocaine evokes a profile of oxidative stress and impacts innate antiviral response pathways in astrocytes
Paper: Cocaine evokes a profile of oxidative stress and impacts innate antiviral response pathways in astrocytes. Irma E. Cisneros, et al. Neuropharmacology. ;135:431-443. PMC5975185, F1
Text mining of the figure suggests these Homo sapiens genes: FIG4, TBK1, IRF3

Caption: We show in normal human astrocytes (NHA) that cocaine treatment increased type I interferon responses in a concentration-dependent manner (). In parallel to increases in type I interferon, cocaine increases intracellular DNA fragmentation and ROS levels that are reduced with antioxidants PPF and PIO (). Likewise, antiviral signaling pathway, TBK1/IRF3, is activated by cocaine and HIV-1, but can be prevented with PPF and PIO (). Phosphorylation and translocation of IRF3 to the nucleus results in type I interferon gene transcription, including ISG15, IFNα1 and IFNβ1, which are increased upon cocaine, but reduced with PPF and PIO, exposure (). Moreover, HIV-1 increased antiviral genes which were also reduced upon cocaine pretreatment; the glial modulators PPF and PIO reduced either cocaine or HIV-1-mediated increases in type I interferon back to baseline levels (). Lastly, at the RNA and protein levels, we demonstrated that cocaine pretreatment reduced the ability of HIV-1 or ZIKV to initiate robust type I interferon responses when compared to virus alone ( and ). Thus, our work demonstrates that preventing cocaine-mediated increases in type I interferon by targeting oxidative stress and cytotoxicity with glial modulators, PPF or PIO, may recover viral-mediated increases in astrocyte antiviral responses, allowing for astrocytes to initiate a stronger innate immune response to infiltrating viruses.
